DNA-With-Recognition-Site (cpd26905) in ModelSEED biochemistry

Synonyms: DNA containing a recognition site

MetaCyc DNA-With-Recognition-Site

Consumed in:
- DNA-With-Recognition-Site <=> Cleaved-DNA (rxn26031, EC 3.1.21.-)
- DNA-With-Recognition-Site <=> DNA-Cleaved-Recognition-Site (rxn26032, EC 3.1.21.-)
- H2O + DNA-With-Recognition-Site <=> DNA-Cleaved-Recognition-Site (rxn43372, EC 3.1.21.-)
- H2O + DNA-With-Recognition-Site <=> Cleaved-DNA (rxn45094)
- 2 H2O + GTP + DNA-With-Recognition-Site <=> Phosphate + GDP + Cleaved-DNA (rxn58933)